MNXR110724: R07011

Reaction: (1R,2S)-naphthalene 1,2-oxide = 2-naphthol
Mass and charge balanced.

The same reaction in each source database:
- KEGG R07011: (1R,2S)-Naphthalene 1,2-oxide <=> 2-Naphthol
- ModelSEED rxn04818 (R07011): (1R,2S)-Naphthalene epoxide = 2-Naphthol
- VMH HMR_7011: naphthalene epoxide => 2-Naphthol
